Reaction: glycine (MNXM29) + R-S-Alanine (MNXM726965) = R-S-Alanylglycine (MNXM726751) + H2O (WATER)
Not balanced or not checked.
Compounds:
- glycine (MNXM29; chebi:57305), C2H5NO2, charge 0, SMILES [NH3+]CC(=O)[O-]
- R-S-Alanine (MNXM726965; seedM:cpd12344), C3H6NO2S*, charge 0, SMILES [*]SC[C@H]([NH3+])C(=O)[O-]
- R-S-Alanylglycine (MNXM726751; seedM:cpd12762)
- H2O (WATER; mnx:WATER), H2O, charge 0, SMILES [H]O[H]

The same reaction in each source database:
- ModelSEED: Glycine + R-S-Alanine = H2O + H+ + R-S-Alanylglycine

Names: membrane alanyl aminopeptidase
EC numbers: 3.4.11.2 (membrane alanyl aminopeptidase)
Source identifiers: ModelSEED rxn06825
MetaNetX MNXR135375
